SH2B2 (SH2B adaptor protein 2)
Signalling relations curated in SPIKE. Organism: Homo sapiens.

- Interacts with: SHC1 [PMID 9233773]; CBL [PMID 9233773, 18273061]; ERBB2 [PMID 16273093]; GRB2 [PMID 9233773]